Tryptophan metabolic pathways and their sources in the retina
Tryptophan metabolism in glaucomatous optic neuropathy: from metabolic dysregulation to therapeutic opportunities. Ning Wang, et al. J Transl Med. 2026;24(NA). PMC13237955, F2

Tryptophan metabolic pathways and their sources in the retina. Most of tryptophan can be metabolized to KYN or its derivatives by IDO or TDO enzymes, a small part is metabolized to 5-HTP in enterochromaffin cells by TPH1, and another small part is metabolized to indole or its derivatives by gut microbiota. These metabolites, along with unmetabolized tryptophan, can reach the eye through the circulation. It crosses the BRB and further catabolizes in the eye and affects the physiological function of the eye. In microglia under pathological conditions, the promotion of IDO and KMO enzymes produce neurotoxic substances QA, 3-HK; in contrast, astrocytes rely on KAT and TPH1 to produce protective substances such as KYNA, XA, and 5-HT. In addition to this, photoreceptor cells and amacrine cells also have the function to produce 5-HT or MT. KYN, kynurenine

Text mining of the figure suggests these Homo sapiens genes: TPH1, IDO1, DLX3, TDO2, KMO, KATNB1, F11R, TSTD1
